# K-Cl cotransporter 3
Class: transporter
Family: SLC12 family of cation-coupled chloride transporters
Genes: human SLC12A6; mouse Slc12a6; rat Slc12a6

Ligands:
- DIOA (inhibitor, inhibition, non-selective; human)